C8y-C8y:C6a+*-*+N1a:C8x+C8y-C8x+C8y
KEGG reaction class RC03520 (atom-type changes at the reaction centre, the different atoms and the matched atoms)

Substrate-product pairs
* 8-Carboxy-8-demethylriboflavin 5'-phosphate / 8-Amino-8-demethylriboflavin 5'-phosphate

Reactions
* L-Glutamate + 8-Carboxy-8-demethylriboflavin 5'-phosphate + H2O + 2 Acceptor <=> 2-Oxoglutarate + 8-Amino-8-demethylriboflavin 5'-phosphate + CO2 + 2 Reduced acceptor (R11963)

Pathways
* Biosynthesis of various antibiotics (rn00998)
* Metabolic pathways (rn01100)
* Biosynthesis of secondary metabolites (rn01110)

Orthologs
* 8-demethyl-8-aminoriboflavin-5'-phosphate synthase [EC:2.6.1.114] (K22598)
